Text mining of the figure suggests these Homo sapiens genes: GYPE, EEF1A2, GPI, GNPDA1

Caption: Classical model of basal ganglia pathophysiology in healthy, Parkinsonian, and dyskinetic states. The input to BG is from most cortical areas. Output is via GPi/SNr, which provides inhibitory input to the thalamus. The direct pathway expresses D1 receptors while the indirect pathway expresses D2 receptors. In health, GPi output is modulated by competing influences from both direct and indirect pathways. In Parkinson’s Disease, death of SNc neurons results in overactivity in the indirect pathway and underactivity in the direct pathway leading to heightened GPi output. The converse pattern is thought to account for dyskinesia induced by l-dopa therapy. Adapted from
Paper: Impulsivity and apathy in Parkinson’s disease. Nihal Sinha, et al. J Neuropsychol. ;7(2):10.1111/jnp.12013. PMC3836240, F3
Pathway figure: Classical model of basal ganglia pathophysiology in healthy, Parkinsonian, and dyskinetic states
